MNXR177406: RXN-9093.c

Reaction: UDP + an arabinoxylan = UDP-beta-L-arabinopyranose + 1-4-beta-Xylan
Not balanced or not checked.
Compounds:
- UDP (MNXM1102128; chebi:58223), C9H11N2O12P2, charge -3, SMILES O=C1C=CN([C@@H]2O[C@H](COP(=O)([O-])OP(=O)([O-])[O-])[C@@H](O)[C@H]2O)C(=O)N1
- an arabinoxylan (MNXM726511; metacycM:Arabinoxylan), C35H56O29*2, charge 0, SMILES [*]O[C@@H]1OC[C@@H](O[C@@H]2OC[C@@H](O[C@@H]3OC[C@@H](O[C@@H]4OC[C@@H](O[*])[C@H](O)[C@H]4O)[C@H](O[C@@H]4O[C@@H](CO)[C@H](O)[C@H]4O)[C@H]3O[C@@H]3O[C@@H](CO)[C@H](O)[C@H]3O)[C@H](O)[C@H]2O)[C@H](O[C@@H]2O[C@@H](CO)[C@H](O)[C@H]2O)[C@H]1O
- UDP-beta-L-arabinopyranose (MNXM1108369; chebi:61457), C14H20N2O16P2, charge -2, SMILES O=C1C=CN([C@@H]2O[C@H](COP(=O)([O-])OP(=O)([O-])O[C@H]3OC[C@H](O)[C@H](O)[C@H]3O)[C@@H](O)[C@H]2O)C(=O)N1
- 1-4-beta-Xylan (MNXM338665; seedM:cpd21757), C20H32O17*2, charge 0, SMILES [*]O[C@@H]1OC[C@@H](O[C@@H]2OC[C@@H](O[C@@H]3OC[C@@H](O[C@@H]4OC[C@@H](O[*])[C@H](O)[C@H]4O)[C@H](O)[C@H]3O)[C@H](O)[C@H]2O)[C@H](O)[C@H]1O
EC numbers: 2.4.2.-

The same reaction in each source database:
- ModelSEED rxn25365 (RXN-9093.c): 1-4-beta-Xylan + UDP-L-ARABINOSE = UDP + Arabinoxylan
- ModelSEED rxn45177: UDP-L-arabinose + 1-4-beta-Xylan = UDP + Arabinoxylan
